[amino-group carrier protein]-C-terminal-gamma-(L-ornithyl)-L-glutamate (cpd42440) in ModelSEED biochemistry

Consumed in:
- 2-Oxoglutarate + [amino-group carrier protein]-C-terminal-gamma-(L-ornithyl)-L-glutamate <=> L-Glutamate + [amino-group carrier protein]-C-terminal-gamma-(L-glutamyl-5-semialdehyde)-L-glutamate (rxn53347)
- H2O + [amino-group carrier protein]-C-terminal-gamma-(L-ornithyl)-L-glutamate <=> Ornithine + [amino-group carrier protein]-C-terminal-L-glutamate (rxn53348)